Pathway figure: Enzymes and substrates in final reaction steps of 3HP/4HB cycle in M
Paper: Conversion of 4-Hydroxybutyrate to Acetyl Coenzyme A and Its Anapleurosis in the Metallosphaera sedula 3-Hydroxypropionate/4-Hydroxybutyrate Carbon Fixation Pathway. Aaron B. Hawkins, et al. Appl Environ Microbiol. 2014 Apr;80(8):2536-2545. PMC3993168, F1

Caption: Enzymes and substrates in final reaction steps of 3HP/4HB cycle in M. sedula. Enzymes: HBCL, 4-hydroxybutyrate-CoA ligase; HBCD, 4-hydroxybutyryl-CoA dehydratase; CCH/HBCD, crotonyl-CoA hydratase/(S)-3-hydroxybutyryl-CoA dehydrogenase; ACK, acetoacetyl-CoA β-ketothiolase; PfACS, acetyl-CoA synthetase (nonnative, used for HPLC assay).
